MNXR117335: iron:rusticyanin reductase

Reaction: an oxidized rusticyanin (MNXM12551) [side 1] + Fe(2+) (MNXM1370983) [side 2] = a reduced rusticyanin (MNXM12877) [side 1] + Fe(3+) (MNXM1370984) [side 2]
Mass and charge balanced. Transport between compartments.
Compounds:
- an oxidized rusticyanin (MNXM12551; metacycM:Oxidized-Rusticyanins), H2CuN2S2*4, charge 2, SMILES [*]N[Cu+2](N[*])(S[*])S[*]
- Fe(2+) (MNXM1370983; chebi:29033), Fe, charge 2, SMILES [Fe+2]
- a reduced rusticyanin (MNXM12877; metacycM:Reduced-Rusticyanins), H2CuN2S2*4, charge 1, SMILES [*]N[Cu+](N[*])(S[*])S[*]
- Fe(3+) (MNXM1370984; chebi:29034), Fe, charge 3, SMILES [Fe+3]
EC numbers: 1.16.9.1 (iron:rusticyanin reductase)

The same reaction in each source database:
- MetaCyc RXN-12075: Fe3+ [outside] + a reduced rusticyanin [inside] <= Fe2+ [outside] + an oxidized rusticyanin [inside]
- ModelSEED rxn42163: Fe+3 [outside] + Reduced-Rusticyanins [inside] = Fe+2 [outside] + Oxidized-Rusticyanins [inside]
